Reaction: H+ + NADPH + 17alpha-Hydroxyprogesterone <-> NADP+ + Androst-4-ene-3,17-dione (SABIO-RK)
MetaNetX Reaction: MNXR133397

Bombyx mori: With NAD(+) or NADP(+) as acceptor (EC 1.1.1), akr2e (H9JTG9). Source: Identification, characterization, and crystal structure of an aldo-keto reductase (AKR2E4) from the silkworm Bombyx mori (PMID 24012638).
  - NADPH + 17alpha-Hydroxyprogesterone + H+ => NADP+ + Androst-4-ene-3,17-dione; rate law Michaelis-Menten; recombinant; pH 7, 25 °C; kcat 2.9 ± 0.24 s^-1, concentration(NADPH) 0.00025 M, kcat/Km(17alpha-Hydroxyprogesterone) 740 M^-1 s^-1, Km(17alpha-Hydroxyprogesterone) 0.0039 ± 0.00052 M
Homo sapiens: steroid 17alpha-monooxygenase (EC 1.14.14.19), CYP17A1 (P05093). Source: Xenopus laevis CYP17 regulates androgen biosynthesis independent of the cofactor cytochrome b5 (PMID 15640159).
  - 17alpha-Hydroxyprogesterone + NADPH => Androst-4-ene-3,17-dione + NADP+; cofactor Cytochrome b5; rate law Michaelis-Menten; recombinant; pH 7.4, 22 °C; kcat 0.002167 ± 0.0006667 s^-1, concentration(Cytochrome b5) 1.5e-07 M, Km(17alpha-Hydroxyprogesterone) 4.41e-07 ± 1.32e-07 M, concentration(17alpha-Hydroxyprogesterone) 3e-08 to 1e-06 M, concentration(unknown compound) 1.74e-08 M, concentration(NADPH) 0.001 M
  - 17alpha-Hydroxyprogesterone + NADPH => NADP+ + Androst-4-ene-3,17-dione; cofactor Cytochrome b5; rate law Michaelis-Menten; recombinant; pH 7.4, 22 °C; concentration(Cytochrome b5) 1.5e-07 M, concentration(NADPH) 0.001 M, concentration(17alpha-Hydroxyprogesterone) 3e-08 to 1e-06 M, concentration(unknown compound) 1.74e-08 M, Km(17alpha-Hydroxyprogesterone) 4.59e-07 ± 6e-09 M, kcat 0.0008333 ± 0.0001667 s^-1
  - 17alpha-Hydroxyprogesterone + NADPH => Androst-4-ene-3,17-dione + NADP+; cofactor Cytochrome b5; rate law Michaelis-Menten; recombinant; pH 7.4, 22 °C; Km(17alpha-Hydroxyprogesterone) 3.22e-07 ± 8e-09 M, concentration(Cytochrome b5) 1.5e-07 M, kcat 0.002 ± 0.0001667 s^-1, concentration(17alpha-Hydroxyprogesterone) 3e-08 to 1e-06 M, concentration(NADPH) 0.001 M, concentration(unknown compound) 1.74e-08 M
  - 17alpha-Hydroxyprogesterone + NADPH => Androst-4-ene-3,17-dione + NADP+; cofactor Cytochrome b5; rate law Michaelis-Menten; recombinant; pH 7.4, 22 °C; concentration(NADPH) 0.001 M, concentration(unknown compound) 1.74e-08 M, concentration(17alpha-Hydroxyprogesterone) 3e-08 to 1e-06 M, kcat 0.0006667 ± 0.0001667 s^-1, Km(17alpha-Hydroxyprogesterone) 4.55e-07 ± 2.7e-08 M, concentration(Cytochrome b5) 1.5e-07 M
Xenopus laevis: steroid 17alpha-monooxygenase (EC 1.14.14.19), cyp17a1.L (Q9DDJ5). Source: Xenopus laevis CYP17 regulates androgen biosynthesis independent of the cofactor cytochrome b5 (PMID 15640159).
  - 17alpha-Hydroxyprogesterone + NADPH => Androst-4-ene-3,17-dione + NADP+; tissue oocyte; rate law Michaelis-Menten; recombinant; pH 7.4, 22 °C; concentration(17alpha-Hydroxyprogesterone) 3e-08 to 1e-06 M, concentration(NADPH) 0.001 M, Km(17alpha-Hydroxyprogesterone) 1.83e-07 ± 4.8e-08 M, concentration(unknown compound) 2e-09 M, kcat 0.0085 ± 0.001833 s^-1
  - 17alpha-Hydroxyprogesterone + NADPH => NADP+ + Androst-4-ene-3,17-dione; tissue oocyte; cofactor Cytochrome b5; rate law Michaelis-Menten; recombinant; pH 7.4, 22 °C; Km(17alpha-Hydroxyprogesterone) 3.13e-07 ± 1.19e-07 M, concentration(unknown compound) 2e-09 M, kcat 0.02217 ± 0.006833 s^-1, concentration(NADPH) 0.001 M, concentration(17alpha-Hydroxyprogesterone) 3e-08 to 1e-06 M, concentration(Cytochrome b5) 1.5e-07 M